Regulated entity: MZF1
Type: protein
Organism: Homo sapiens
Identifier: P28698
Protein name: Myeloid zinc finger 1

Curated causal relations that act on it:
1. SCAND1 (SCAN domain-containing protein 1) up-regulates the activity of MZF1 by binding.
  Evidence (PMID 10777584; in vitro): Co-immunoprecipitation and yeast two-hybrid analyses demonstrate that MZF1B and RAZ1 associate in vitro via a SCAN box-dependent mechanism. The interaction between MZF1B and RAZ1 might be necessary for mediating MZF1B function
2. PAK4 (Serine/threonine-protein kinase PAK 4) up-regulates the activity of MZF1 by phosphorylation at Ser27 (VMVKLEDsEEEGEAA).
  Evidence (PMID 30622337; in vitro): Here, we link ErbB2 activation to invasion via ErbB2-induced, SUMO-directed phosphorylation of a single serine residue, S27, of the transcription factor myeloid zinc finger-1 (MZF1). Phosphorylation of MZF1-S27 is an early response to ErbB2 activation and results in increased transcriptional activity of MZF1.The phosphorylation of MZF1-S27 is preceded by poly-SUMOylation of K23, which can make S27 accessible to efficient phosphorylation by PAK4.